Ethanol (part 10 of 12)
Rattus norvegicus, Comparative Toxicogenomics Database, MeSH D000431

- [Ethanol affects lipid catabolic process] which results in increased abundance of Malondialdehyde, in Liver (PMID 32894639)
- [Ethanol affects lipid catabolic process] which results in increased abundance of Thiobarbituric Acid Reactive Substances, in Hepatocytes, Intracellular Space (PMID 22486562)
- [Ethanol affects lipid catabolic process] which results in increased abundance of Thiobarbituric Acid Reactive Substances, in Hepatocytes, Extracellular Space (PMID 22486562)
- [Ethanol affects lipid catabolic process] which results in increased abundance of Triglycerides, in Serum (PMID 33645892)
- Ethanol promotes the reaction [Diethylhexyl Phthalate results in increased lipid catabolic process], in Pancreas, Cell Line (PMID 28115068)
- Ethanol promotes the reaction [[[manganese chloride results in increased abundance of Manganese] which affects lipid catabolic process] which results in increased abundance of Lipid Peroxides], in Cerebellar Cortex, Subcellular Fractions (PMID 33314588)
- Ethanol promotes the reaction [[Tramadol affects lipid catabolic process] which results in increased abundance of Triglycerides], in Serum (PMID 33645892)
- Ethanol results in increased lipid catabolic process, in Liver (PMID 29085585, 35156864)
- Ethanol results in increased lipid catabolic process, in Stomach, Mucous Membrane (PMID 25637687)
- Ethanol results in increased lipid catabolic process, in Hepatocytes, Cells, Cultured (PMID 23265624)
- Ethanol results in increased lipid catabolic process, in Liver, Cell Line, Tumor (PMID 26854922)
- Ethanol results in increased lipid catabolic process, in Gastric Mucosa (PMID 9528125)
- Ethanol results in increased lipid catabolic process, in Stomach (PMID 27474069, 28456544, 28963034)
- Ethanol results in increased lipid catabolic process, in Stomach, Mitochondrial Membranes (PMID 22257724)
- Ethanol results in increased lipid catabolic process, in Kidney (PMID 29085585)
- Ethanol results in increased lipid catabolic process (PMID 29704510)
- Ethanol results in increased lipid catabolic process, in Prostate (PMID 17299812)
- Ethanol results in increased lipid catabolic process, in Hippocampus (PMID 25029343, 30844427)
- Ethanol results in increased lipid catabolic process, in Entorhinal Cortex (PMID 25029343)
- [Ethanol results in increased lipid catabolic process] which results in increased abundance of 4-hydroxy-2-nonenal, in Hippocampus (PMID 25029343)
- [Ethanol results in increased lipid catabolic process] which results in increased abundance of 4-hydroxy-2-nonenal, in Entorhinal Cortex (PMID 25029343)
- [Ethanol results in increased lipid catabolic process] which results in increased abundance of Malondialdehyde, in Liver (PMID 35156864)
- Famotidine inhibits the reaction [Ethanol results in increased lipid catabolic process], in Stomach (PMID 27474069)
- gamma-Aminobutyric Acid inhibits the reaction [Ethanol results in increased lipid catabolic process], in Stomach (PMID 28456544)
- Lansoprazole inhibits the reaction [Ethanol results in increased lipid catabolic process], in Stomach (PMID 29339218)
- [[manganese chloride results in increased abundance of Manganese] which co-treated with Ethanol] results in increased lipid catabolic process, in Hippocampus (PMID 30844427)
- myricetin inhibits the reaction [[Ethanol results in increased lipid catabolic process] which results in increased abundance of Malondialdehyde], in Liver (PMID 35156864)
- NG-Nitroarginine Methyl Ester inhibits the reaction [caffeic acid inhibits the reaction [[Ethanol affects lipid catabolic process] which results in increased abundance of Malondialdehyde]], in Stomach (PMID 33301711)
- [Oleic Acid co-treated with Palmitic Acid co-treated with Ethanol] results in increased lipid catabolic process, in Liver, Cell Line, Tumor (PMID 26854922)
- Omeprazole inhibits the reaction [Ethanol results in increased lipid catabolic process], in Stomach, Mucous Membrane (PMID 25637687)
- Quercetin inhibits the reaction [Ethanol results in increased lipid catabolic process], in Hepatocytes, Cells, Cultured (PMID 23265624)
- Quercetin inhibits the reaction [Ethanol results in increased lipid catabolic process], in Gastric Mucosa (PMID 9528125)
- Resveratrol inhibits the reaction [[[Aflatoxin B1 co-treated with Ethanol] affects lipid catabolic process] which results in increased abundance of Malondialdehyde], in Liver (PMID 32894639)
- Silymarin inhibits the reaction [[Ethanol affects lipid catabolic process] which results in increased abundance of Lipid Peroxides], in Liver (PMID 34346143)
- STIM1 protein affects the reaction [Ethanol results in increased lipid catabolic process] (PMID 29704510)
- thymoquinone inhibits the reaction [Ethanol results in increased lipid catabolic process], in Liver (PMID 29085585)
- thymoquinone inhibits the reaction [Ethanol results in increased lipid catabolic process], in Kidney (PMID 29085585)
- Tramadol promotes the reaction [[Ethanol affects lipid catabolic process] which results in increased abundance of Triglycerides], in Serum (PMID 33645892)
- zinc protoporphyrin inhibits the reaction [Quercetin inhibits the reaction [Ethanol results in increased lipid catabolic process]], in Hepatocytes, Cells, Cultured (PMID 23265624)
- Ethanol results in increased lipid droplet formation, in Bone Marrow, Stem Cells, Cells, Cultured (PMID 37024064)
- Ethanol results in increased lipid droplet formation, in Cancellous Bone (PMID 37024064)
- HOTAIR affects the reaction [Ethanol results in increased lipid droplet formation], in Bone Marrow, Stem Cells, Cells, Cultured (PMID 37024064)
- MIR122 inhibits the reaction [Ethanol results in increased lipid droplet formation], in Bone Marrow, Stem Cells, Cells, Cultured (PMID 37024064)
- Ethanol affects lipid metabolic process, in Serum (PMID 33645892)
- [Ethanol affects lipid metabolic process] which results in increased abundance of Lipids, in Serum (PMID 33645892)
- Tramadol promotes the reaction [[Ethanol affects lipid metabolic process] which results in increased abundance of Lipids], in Serum (PMID 33645892)
- [2,4-dichlorophenoxyacetic acid isooctyl ester results in increased abundance of 2,4-Dichlorophenoxyacetic Acid] promotes the reaction [[Ethanol results in increased lipid oxidation] which results in increased abundance of Malondialdehyde], in Blood (PMID 36085217)
- [2,4-dichlorophenoxyacetic acid isooctyl ester results in increased abundance of 2,4-Dichlorophenoxyacetic Acid] promotes the reaction [[Ethanol results in increased lipid oxidation] which results in increased abundance of Malondialdehyde], in Liver (PMID 36085217)
- [2,4-dichlorophenoxyacetic acid isooctyl ester results in increased abundance of 2,4-Dichlorophenoxyacetic Acid] promotes the reaction [[Ethanol results in increased lipid oxidation] which results in increased abundance of Malondialdehyde], in Brain (PMID 36085217)
- [2,4-dichlorophenoxyacetic acid isooctyl ester results in increased abundance of 2,4-Dichlorophenoxyacetic Acid] promotes the reaction [[Ethanol results in increased lipid oxidation] which results in increased abundance of Malondialdehyde], in Testis (PMID 36085217)
- Ascorbic Acid inhibits the reaction [Ethanol results in increased lipid oxidation], in Testis (PMID 25637669)
- diallyl disulfide inhibits the reaction [[Ethanol results in increased lipid oxidation] which results in increased abundance of Malondialdehyde], in Stomach (PMID 24972622)
- [Dietary Fats co-treated with Ethanol] results in increased lipid oxidation, in Hippocampus (PMID 30372842)
- [[Dietary Fats co-treated with Ethanol] results in increased lipid oxidation] which results in increased abundance of Malondialdehyde, in Hippocampus (PMID 30372842)
- epigallocatechin gallate inhibits the reaction [[Ethanol results in increased lipid oxidation] which results in increased abundance of Lipid Peroxides], in Liver (PMID 20020850)
- epigallocatechin gallate inhibits the reaction [[Ethanol results in increased lipid oxidation] which results in increased abundance of Lipid Peroxides], in Plasma (PMID 20020850)
- epigallocatechin gallate inhibits the reaction [[Ethanol results in increased lipid oxidation] which results in increased abundance of Thiobarbituric Acid Reactive Substances], in Liver (PMID 20020850)
- epigallocatechin gallate inhibits the reaction [[Ethanol results in increased lipid oxidation] which results in increased abundance of Thiobarbituric Acid Reactive Substances], in Plasma (PMID 20020850)
- Ethanol promotes the reaction [[[2,4-dichlorophenoxyacetic acid isooctyl ester results in increased abundance of 2,4-Dichlorophenoxyacetic Acid] which results in increased lipid oxidation] which results in increased abundance of Malondialdehyde], in Blood (PMID 36085217)
- Ethanol promotes the reaction [[[2,4-dichlorophenoxyacetic acid isooctyl ester results in increased abundance of 2,4-Dichlorophenoxyacetic Acid] which results in increased lipid oxidation] which results in increased abundance of Malondialdehyde], in Liver (PMID 36085217)
- Ethanol promotes the reaction [[[2,4-dichlorophenoxyacetic acid isooctyl ester results in increased abundance of 2,4-Dichlorophenoxyacetic Acid] which results in increased lipid oxidation] which results in increased abundance of Malondialdehyde], in Kidney (PMID 36085217)
- Ethanol promotes the reaction [[[2,4-dichlorophenoxyacetic acid isooctyl ester results in increased abundance of 2,4-Dichlorophenoxyacetic Acid] which results in increased lipid oxidation] which results in increased abundance of Malondialdehyde], in Heart (PMID 36085217)
- Ethanol promotes the reaction [[[2,4-dichlorophenoxyacetic acid isooctyl ester results in increased abundance of 2,4-Dichlorophenoxyacetic Acid] which results in increased lipid oxidation] which results in increased abundance of Malondialdehyde], in Lung (PMID 36085217)
- Ethanol promotes the reaction [[[2,4-dichlorophenoxyacetic acid isooctyl ester results in increased abundance of 2,4-Dichlorophenoxyacetic Acid] which results in increased lipid oxidation] which results in increased abundance of Malondialdehyde], in Testis (PMID 36085217)
- Ethanol promotes the reaction [[[Oxygen deficiency co-treated with Blood Glucose deficiency] co-treated with [Oxygen co-treated with Blood Glucose]] results in increased lipid oxidation], in Liver (PMID 26747958)
- Ethanol promotes the reaction [[[[Oxygen deficiency co-treated with Blood Glucose deficiency] co-treated with [Oxygen co-treated with Blood Glucose]] results in increased lipid oxidation] which results in increased abundance of Malondialdehyde], in Liver (PMID 26747958)
- Ethanol results in increased lipid oxidation, in Stomach (PMID 18506933, 24972622, 25289771)
- Ethanol results in increased lipid oxidation, in Testis (PMID 25637669, 36085217)
- Ethanol results in increased lipid oxidation, in Myocytes, Cardiac (PMID 24296114)
- Ethanol results in increased lipid oxidation, in Liver (PMID 20020850, 27795452, 36085217)
- Ethanol results in increased lipid oxidation, in Heart (PMID 30368987, 36085217)
- Ethanol results in increased lipid oxidation, in Hippocampus (PMID 30372842)
- Ethanol results in increased lipid oxidation, in Blood (PMID 36085217)
- Ethanol results in increased lipid oxidation, in Brain (PMID 36085217)
- Ethanol results in increased lipid oxidation, in Plasma (PMID 20020850)
- [Ethanol results in increased lipid oxidation] which results in increased abundance of Lipid Peroxides, in Liver (PMID 20020850)
- [Ethanol results in increased lipid oxidation] which results in increased abundance of Malondialdehyde, in Liver (PMID 27795452, 36085217)
- [Ethanol results in increased lipid oxidation] which results in increased abundance of Malondialdehyde, in Heart (PMID 30368987, 36085217)
- [Ethanol results in increased lipid oxidation] which results in increased abundance of Malondialdehyde, in Hippocampus (PMID 30372842)
- [Ethanol results in increased lipid oxidation] which results in increased abundance of Malondialdehyde, in Blood (PMID 36085217)
- [Ethanol results in increased lipid oxidation] which results in increased abundance of Malondialdehyde, in Brain (PMID 36085217)
- [Ethanol results in increased lipid oxidation] which results in increased abundance of Malondialdehyde, in Testis (PMID 36085217)
- [Ethanol results in increased lipid oxidation] which results in increased abundance of Malondialdehyde, in Stomach (PMID 24972622, 38341112)
- [Ethanol results in increased lipid oxidation] which results in increased abundance of Thiobarbituric Acid Reactive Substances, in Stomach (PMID 18506933)
- [Ethanol results in increased lipid oxidation] which results in increased abundance of Thiobarbituric Acid Reactive Substances, in Liver (PMID 20020850)
- [Ethanol results in increased lipid oxidation] which results in increased abundance of Thiobarbituric Acid Reactive Substances, in Plasma (PMID 20020850)
- Hemin inhibits the reaction [[[[Oxygen deficiency co-treated with Blood Glucose deficiency] co-treated with [Oxygen co-treated with Blood Glucose]] co-treated with Ethanol] results in increased lipid oxidation], in Liver (PMID 26747958)
- Hemin inhibits the reaction [[[[[Oxygen deficiency co-treated with Blood Glucose deficiency] co-treated with [Oxygen co-treated with Blood Glucose]] co-treated with Ethanol] results in increased lipid oxidation] which results in increased abundance of Malondialdehyde], in Liver (PMID 26747958)
- Hesperidin inhibits the reaction [Ethanol results in increased lipid oxidation], in Heart (PMID 30368987)
- Hesperidin inhibits the reaction [[Ethanol results in increased lipid oxidation] which results in increased abundance of Malondialdehyde], in Heart (PMID 30368987)
- Melatonin inhibits the reaction [[Dietary Fats co-treated with Ethanol] results in increased lipid oxidation], in Hippocampus (PMID 30372842)
- Melatonin inhibits the reaction [[[Dietary Fats co-treated with Ethanol] results in increased lipid oxidation] which results in increased abundance of Malondialdehyde], in Hippocampus (PMID 30372842)
- Melatonin inhibits the reaction [Ethanol results in increased lipid oxidation], in Hippocampus (PMID 30372842)
- Melatonin inhibits the reaction [[Ethanol results in increased lipid oxidation] which results in increased abundance of Malondialdehyde], in Hippocampus (PMID 30372842)
- nymphayol inhibits the reaction [Ethanol results in increased lipid oxidation], in Stomach (PMID 25289771)
- Omeprazole inhibits the reaction [[Ethanol results in increased lipid oxidation] which results in increased abundance of Malondialdehyde], in Stomach (PMID 38341112)
- [[[[Oxygen deficiency co-treated with Blood Glucose deficiency] co-treated with [Oxygen co-treated with Blood Glucose]] co-treated with Ethanol] co-treated with Hemin] results in increased lipid oxidation, in Liver (PMID 26747958)
- [[[[[Oxygen deficiency co-treated with Blood Glucose deficiency] co-treated with [Oxygen co-treated with Blood Glucose]] co-treated with Ethanol] co-treated with Hemin] results in increased lipid oxidation] which results in increased abundance of Malondialdehyde, in Liver (PMID 26747958)
- [[[[Oxygen deficiency co-treated with Blood Glucose deficiency] co-treated with [Oxygen co-treated with Blood Glucose]] co-treated with Ethanol] co-treated with zinc protoporphyrin] results in increased lipid oxidation, in Liver (PMID 26747958)
- [[[[[Oxygen deficiency co-treated with Blood Glucose deficiency] co-treated with [Oxygen co-treated with Blood Glucose]] co-treated with Ethanol] co-treated with zinc protoporphyrin] results in increased lipid oxidation] which results in increased abundance of Malondialdehyde, in Liver (PMID 26747958)
- [[[Oxygen deficiency co-treated with Blood Glucose deficiency] co-treated with [Oxygen co-treated with Blood Glucose]] co-treated with Ethanol] results in increased lipid oxidation, in Liver (PMID 26747958)
- [[[[Oxygen deficiency co-treated with Blood Glucose deficiency] co-treated with [Oxygen co-treated with Blood Glucose]] co-treated with Ethanol] results in increased lipid oxidation] which results in increased abundance of Malondialdehyde, in Liver (PMID 26747958)
- Plant Extracts inhibits the reaction [Ethanol results in increased lipid oxidation], in Myocytes, Cardiac (PMID 24296114)
- Plant Extracts inhibits the reaction [Ethanol results in increased lipid oxidation], in Liver (PMID 27795452)
- Plant Extracts inhibits the reaction [[Ethanol results in increased lipid oxidation] which results in increased abundance of Malondialdehyde], in Liver (PMID 27795452)
- Quercetin inhibits the reaction [Ethanol results in increased lipid oxidation], in Stomach (PMID 18506933)
- Quercetin inhibits the reaction [[Ethanol results in increased lipid oxidation] which results in increased abundance of Thiobarbituric Acid Reactive Substances], in Stomach (PMID 18506933)
- Silymarin inhibits the reaction [Ethanol results in increased lipid oxidation], in Liver (PMID 27795452)
- Silymarin inhibits the reaction [[Ethanol results in increased lipid oxidation] which results in increased abundance of Malondialdehyde], in Liver (PMID 27795452)
- wuji wan formula inhibits the reaction [[Ethanol results in increased lipid oxidation] which results in increased abundance of Malondialdehyde], in Stomach (PMID 38341112)
- zinc protoporphyrin promotes the reaction [[[[Oxygen deficiency co-treated with Blood Glucose deficiency] co-treated with [Oxygen co-treated with Blood Glucose]] co-treated with Ethanol] results in increased lipid oxidation], in Liver (PMID 26747958)
- zinc protoporphyrin promotes the reaction [[[[[Oxygen deficiency co-treated with Blood Glucose deficiency] co-treated with [Oxygen co-treated with Blood Glucose]] co-treated with Ethanol] results in increased lipid oxidation] which results in increased abundance of Malondialdehyde], in Liver (PMID 26747958)
- Bicuculline inhibits the reaction [[Ethanol co-treated with Penicillamine] results in decreased locomotion involved in locomotory behavior], in Ventral Tegmental Area (PMID 23643753)
- [Ethanol co-treated with Bicuculline] results in increased locomotion involved in locomotory behavior, in Ventral Tegmental Area (PMID 23643753)
- [Ethanol co-treated with Cyanamide] results in increased locomotion involved in locomotory behavior, in Ventral Tegmental Area (PMID 23643753)
- [Ethanol co-treated with Penicillamine] results in decreased locomotion involved in locomotory behavior, in Ventral Tegmental Area (PMID 23643753)
- [Ethanol co-treated with Sodium Azide] results in decreased locomotion involved in locomotory behavior, in Ventral Tegmental Area (PMID 23643753)
- Ethanol results in increased locomotion involved in locomotory behavior, in Ventral Tegmental Area (PMID 23643753)
- cyclohexyl carbamic acid 3'-carbamoylbiphenyl-3-yl ester affects the reaction [Ethanol affects long-term memory] (PMID 30098312)
- Ethanol affects long-term memory (PMID 30098312)
- Ethanol results in decreased low-density lipoprotein particle clearance, in Plasma (PMID 28442378)
- zingerone inhibits the reaction [Ethanol results in decreased low-density lipoprotein particle clearance], in Plasma (PMID 28442378)
- Ethanol affects lysine-acetylated histone binding, in Adrenal Glands (PMID 34454011)
- [Ethanol affects lysine-acetylated histone binding] which binds to CYP11A1 gene, in Adrenal Glands (PMID 34454011)
- Ethanol results in decreased lysine-acetylated histone binding, in Fetus, Adrenal Glands (PMID 34454011)
- [Ethanol results in decreased lysine-acetylated histone binding] which binds to CYP11A1 gene, in Fetus, Adrenal Glands (PMID 34454011)
- 2-methyl-2,4-thiazolidine dicarboxylate inhibits the reaction [Ethanol results in increased membrane lipid catabolic process], in Microsomes, Liver (PMID 2634830)
- Buthionine Sulfoximine promotes the reaction [Ethanol results in increased membrane lipid catabolic process], in Liver (PMID 2576368)
- Cannabinoids inhibits the reaction [Ethanol results in increased membrane lipid catabolic process], in Liver (PMID 36453646)
- Cannabinoids inhibits the reaction [Ethanol results in increased membrane lipid catabolic process], in Kidney (PMID 36453646)
- Capsaicin inhibits the reaction [Ethanol results in increased membrane lipid catabolic process], in Gastric Mucosa (PMID 11125845)
- Cysteine inhibits the reaction [Ethanol results in increased membrane lipid catabolic process], in Microsomes, Liver (PMID 2634830)
- Ethanol results in increased membrane lipid catabolic process, in Liver (PMID 11747978, 16865776, 2576368)
- Ethanol results in increased membrane lipid catabolic process, in Gastric Mucosa (PMID 11125845)
- Ethanol results in increased membrane lipid catabolic process, in Liver, Hepatocytes (PMID 6316840)
- Ethanol results in increased membrane lipid catabolic process, in Microsomes, Liver (PMID 2634830)
- Ethanol results in increased membrane lipid catabolic process, in Cerebral Cortex, Neurons, Cells, Cultured (PMID 14598302)
- Ethanol results in increased membrane lipid catabolic process, in Kidney (PMID 36453646)
- [Nicotine co-treated with Ethanol] results in increased membrane lipid catabolic process, in Liver (PMID 11747978)
- Penicillamine inhibits the reaction [Ethanol results in increased membrane lipid catabolic process], in Microsomes, Liver (PMID 2634830)
- thiazolidine-4-carboxylic acid inhibits the reaction [Ethanol results in increased membrane lipid catabolic process], in Microsomes, Liver (PMID 2634830)
- Zinc Sulfate inhibits the reaction [Ethanol results in increased membrane lipid catabolic process], in Liver (PMID 16865776)
- apple polyphenol extract inhibits the reaction [Ethanol affects memory] (PMID 32360496)
- Ethanol affects memory (PMID 32360496)
- Ethanol promotes the reaction [[manganese chloride results in increased abundance of Manganese] which results in decreased memory] (PMID 30844427)
- 1,1-dimethylbutyl-1-deoxy-Delta(9)-THC inhibits the reaction [Ethanol results in decreased microglial cell proliferation], in CA1 Region, Hippocampal (PMID 30098312)
- anandamide inhibits the reaction [Ethanol results in decreased microglial cell proliferation], in CA1 Region, Hippocampal (PMID 30098312)
- cyclohexyl carbamic acid 3'-carbamoylbiphenyl-3-yl ester inhibits the reaction [Ethanol results in decreased microglial cell proliferation], in CA1 Region, Hippocampal (PMID 30098312)
- [Ethanol co-treated with 1,1-dimethylbutyl-1-deoxy-Delta(9)-THC] results in increased microglial cell proliferation, in Dentate Gyrus (PMID 30098312)
- [Ethanol co-treated with 1,1-dimethylbutyl-1-deoxy-Delta(9)-THC] results in increased microglial cell proliferation, in Hippocampus (PMID 30098312)
- [Ethanol co-treated with anandamide] results in increased microglial cell proliferation, in Dentate Gyrus (PMID 30098312)
- [Ethanol co-treated with anandamide] results in increased microglial cell proliferation, in CA3 Region, Hippocampal (PMID 30098312)
- [Ethanol co-treated with anandamide] results in increased microglial cell proliferation, in Hippocampus (PMID 30098312)
- [Ethanol co-treated with cyclohexyl carbamic acid 3'-carbamoylbiphenyl-3-yl ester] results in increased microglial cell proliferation, in Dentate Gyrus (PMID 30098312)
- [Ethanol co-treated with cyclohexyl carbamic acid 3'-carbamoylbiphenyl-3-yl ester] results in increased microglial cell proliferation, in CA3 Region, Hippocampal (PMID 30098312)
- [Ethanol co-treated with cyclohexyl carbamic acid 3'-carbamoylbiphenyl-3-yl ester] results in increased microglial cell proliferation, in Hippocampus (PMID 30098312)
- [Ethanol co-treated with oleoylethanolamide] results in increased microglial cell proliferation, in Hippocampus (PMID 30098312)
- Ethanol results in decreased microglial cell proliferation, in CA1 Region, Hippocampal (PMID 30098312)
- Ethanol results in increased microglial cell proliferation, in Dentate Gyrus (PMID 34547370)
- oleoylethanolamide inhibits the reaction [Ethanol results in decreased microglial cell proliferation], in CA1 Region, Hippocampal (PMID 30098312)
- Ethanol results in decreased mitochondrion organization, in Stomach, Mitochondria (PMID 22257724)
- Ethanol results in decreased mitochondrion organization, in Fetus, Liver, Parenchymal Tissue, Mitochondria (PMID 34470993)
- [Quercetin co-treated with Polylactic Acid-Polyglycolic Acid Copolymer] inhibits the reaction [Ethanol results in decreased mitochondrion organization], in Stomach, Mitochondria (PMID 22257724)
- 3-(2-hydroxy-4-(1,1-dimethylheptyl)phenyl)-4-(3-hydroxypropyl)cyclohexanol promotes the reaction [Ethanol results in decreased multicellular organism growth], in Body Regions (PMID 30943441)
- Ethanol promotes the reaction [3-(2-hydroxy-4-(1,1-dimethylheptyl)phenyl)-4-(3-hydroxypropyl)cyclohexanol results in decreased multicellular organism growth], in Body Regions (PMID 30943441)
- Ethanol results in decreased multicellular organism growth, in Body Regions (PMID 30943441)
- Ethanol results in increased NADH dehydrogenase (ubiquinone) activity, in Stomach, Mitochondria (PMID 22257724)
- [Quercetin co-treated with Polylactic Acid-Polyglycolic Acid Copolymer] inhibits the reaction [Ethanol results in increased NADH dehydrogenase (ubiquinone) activity], in Stomach, Mitochondria (PMID 22257724)
- Ethanol results in increased NAD metabolic process, in Insulin-Secreting Cells, Cell Line, Tumor (PMID 32087266)
- [Ethanol results in increased NAD metabolic process] which results in decreased oxidation of NAD, in Insulin-Secreting Cells, Cell Line, Tumor (PMID 32087266)
- Resveratrol inhibits the reaction [Ethanol results in increased NAD metabolic process], in Insulin-Secreting Cells, Cell Line, Tumor (PMID 32087266)
- Resveratrol inhibits the reaction [[Ethanol results in increased NAD metabolic process] which results in decreased oxidation of NAD], in Insulin-Secreting Cells, Cell Line, Tumor (PMID 32087266)
- Ethanol results in increased necrotic cell death, in Liver (PMID 29704510, 35156864)
- myricetin inhibits the reaction [Ethanol results in increased necrotic cell death], in Liver (PMID 35156864)
- Ethanol affects negative regulation of adiponectin secretion, in Serum (PMID 24412557)
- Ethanol affects negative regulation of adiponectin secretion, in Intra-Abdominal Fat (PMID 24412557)
- [Ethanol results in decreased expression of PPARG protein] which affects negative regulation of adiponectin secretion, in Serum (PMID 24412557)
- 6-chloro-2,3,4,9-tetrahydro-1H-carbazole-1-carboxamide inhibits the reaction [Resveratrol inhibits the reaction [Ethanol results in increased negative regulation of ATP biosynthetic process]], in Insulin-Secreting Cells, Cell Line, Tumor (PMID 32087266)
- Ethanol results in increased negative regulation of ATP biosynthetic process, in Insulin-Secreting Cells, Cell Line, Tumor (PMID 32087266)
- Resveratrol inhibits the reaction [Ethanol results in increased negative regulation of ATP biosynthetic process], in Insulin-Secreting Cells, Cell Line, Tumor (PMID 32087266)
- SRT1720 inhibits the reaction [Ethanol results in increased negative regulation of ATP biosynthetic process], in Insulin-Secreting Cells, Cell Line, Tumor (PMID 32087266)
- Ethanol affects negative regulation of cell population proliferation, in Schwann Cells, Cells, Cultured (PMID 23770283)
- Ethanol results in increased negative regulation of cell population proliferation, in Placenta (PMID 31226463)
- Ethanol results in increased negative regulation of cell population proliferation, in Hippocampus, Neurons, Cell Line (PMID 32497709)
- Ethanol results in increased negative regulation of corticosterone secretion, in Serum (PMID 31075344)
- Ethanol results in increased negative regulation of gastric mucosal blood circulation, in Stomach (PMID 11567657)
- Ethanol results in increased negative regulation of glutathione peroxidase activity, in Liver (PMID 32151596)
- p-coumaric acid inhibits the reaction [Ethanol results in increased negative regulation of glutathione peroxidase activity], in Liver (PMID 32151596)
- Ethanol inhibits the reaction [Streptozocin affects negative regulation of heart rate], in Heart (PMID 23500772)
- Ethanol results in increased negative regulation of histone H3-K14 acetylation, in Liver (PMID 31075344)
- [Ethanol results in increased negative regulation of histone H3-K14 acetylation] which binds to APOB promoter, in Liver (PMID 31075344)
- [Ethanol results in increased negative regulation of histone H3-K14 acetylation] which binds to LDLR promoter, in Liver (PMID 31075344)
- [Ethanol results in increased negative regulation of histone H3-K14 acetylation] which binds to SCARB1 promoter, in Liver (PMID 31075344)
